TAF14 (SGD:S000006050)
Organism: Saccharomyces cerevisiae S288C
Type: Gene Ontology causal activity model

Annotated activities:
- TAF14 has RNA polymerase II general transcription initiation factor activity [PMID 14749386]
- TAF14 acts in transcription initiation at RNA polymerase II promoter [PMID 1331084]
- TAF14 acts in chromatin remodeling [PMID 12887900]
- TAF14 acts in transcription by RNA polymerase II [PMID 12138208]
Other statements:
- TAF14 (located in nucleus) [PMID 22932476]
- TAF14 (part of Ino80 complex) [PMID 24034245]
- TAF14 (part of NuA3 histone acetyltransferase complex) [PMID 10817755]
- TAF14 (part of NuA3a histone acetyltransferase complex) [PMID 25104842]
- TAF14 (part of NuA3b histone acetyltransferase complex) [PMID 25104842]
- TAF14 (part of SWI/SNF complex) [PMID 18644858]
- TAF14 (part of mediator complex) [PMID 8187178]
- TAF14 (part of transcription factor TFIID complex) [PMID 15448131]
- TAF14 (part of transcription factor TFIIF complex) [PMID 7995524]